L-1-phosphatidylethanolamine:L-serine phosphatidyltransferase
KEGG reaction R07376

Equation:
Phosphatidylethanolamine + L-Serine <=> Phosphatidylserine + Ethanolamine

Compounds:
* L-Serine (C00065, C3H7NO3)
* Ethanolamine (C00189, C2H7NO)
* Phosphatidylethanolamine (C00350, C7H12NO8PR2)
* Phosphatidylserine (C02737, C8H12NO10PR2)

Substrate-product pairs:
* L-Serine / Phosphatidylserine (RC00017)
* Ethanolamine / Phosphatidylethanolamine (RC00017)
* Phosphatidylethanolamine / Phosphatidylserine (RC02950)

Pathways:
* Glycerophospholipid metabolism (map00564)
* Metabolic pathways (map01100)
* Biosynthesis of secondary metabolites (map01110)

Enzymes:
* L-serine-phosphatidylethanolamine phosphatidyltransferase (EC 2.7.8.29)

Orthologs:
* phosphatidylserine synthase 2 (PTDSS2, K08730): human PTDSS2; Arabidopsis PSS1

Cross-references:
* RHEA: 27609
